cis-1,2-Dihydroxy-1,2-dihydro-8-methylnaphthalene (cpd09786) in ModelSEED biochemistry

formula C11H12O2, charge 0, mass 176.0; SMILES Cc1cccc2c1[C@@H](O)[C@@H](O)C=C2; InChIKey DHOOIOZYXOGWHB-ONGXEEELSA-N

KEGG C14083

Formed in:
- NADH + O2 + H+ + 1-Methylnaphthalene => NAD + cis-1,2-Dihydroxy-1,2-dihydro-8-methylnaphthalene (rxn04718, EC 1.14.12.12)
Consumed in:
- NAD + cis-1,2-Dihydroxy-1,2-dihydro-8-methylnaphthalene => NADH + H+ + 1,2-Dihydroxy-8-methylnaphthalene (rxn04719, EC 1.3.1.29)